Penicillin and cephalosporin biosynthesis in an organism that the file does not name
Subsystem of OptFlux repository model iCyn731, a genome-scale metabolic model of an organism that the file does not name. It holds 2 reactions and 4 genes.
The model file names no subsystems; reactions are grouped by the subsystem or pathway that their identifiers have in BiGG, VMH, KEGG or MetaCyc, so a group may be only a fragment of its pathway.

reaction | equation | compartment | EC | gene rule | PMID
Penicillin hydrolase | H2O + Penam → H+ + Penicilloic acid | cytosol | 3.5.2.6 | Cyan7425_0693 or Cyan7425_1147 or Cyan7425_4774 | -
rxn02896 | Isopenicillin N ⇌ Penicillin N | cytosol | 5.1.1.17 | Cyan7425_0721 | -

Genes: Cyan7425_0693, Cyan7425_1147, Cyan7425_4774, Cyan7425_0721